MICOS13 (chromosome 19 open reading frame 70)
Signalling relations curated in SPIKE. Organism: Homo sapiens.

- Interacts with: PELO (IP) [PMID 17353931]; HLA-A (IP) [PMID 17353931]; TNFRSF14 (IP) [PMID 17353931]; TSC22D1 (IP) [PMID 17353931]